MNXR130547: short-chain acyl-CoA dehydrogenase

Reaction: heptanoyl-CoA (MNXM1104615) + 2,6-dichloroindophenol (MNXM4271) = trans-Hept-2-enoyl-CoA (MNXM165191) + Reduced 2,6-Dichlorophenolindophenol (MNXM3706)
Not balanced or not checked.
EC numbers: 1.3.8.1 (short-chain acyl-CoA dehydrogenase)

The same reaction in each source database:
- SABIO-RK 11495: 2,6-Dichloroindophenol + Heptanoyl-CoA = Reduced 2,6-dichlorophenolindophenol + trans-Hept-2-enoyl-CoA
